Organism: Prochlorococcus marinus (strain MIT 9515)

Member: Magnesium-protoporphyrin IX monomethyl ester [oxidative] cyclase, gene acsF (P9515_09201), UniProt A2BWG6, EC 1.14.13.81
  Mg-protoporphyrin IX 13-monomethyl ester + 3 NADPH + 3 O2 + 2 H(+) = 3,8-divinyl protochlorophyllide a + 3 NADP(+) + 5 H2O [RHEA:33235]
  Cofactors: Fe cation
  Function: Catalyzes the formation of the isocyclic ring in chlorophyll biosynthesis. Mediates the cyclase reaction, which results in the formation of divinylprotochlorophyllide (Pchlide) characteristic of all chlorophylls from magnesium-protoporphyrin IX 13-monomethyl ester (MgPMME).
  Evidence for the pathway: by sequence model
Member: Light-independent protochlorophyllide reductase subunit B, gene chlB (P9515_06081), UniProt A2BVK6, EC 1.3.7.7
  chlorophyllide a + oxidized 2[4Fe-4S]-[ferredoxin] + 2 ADP + 2 phosphate = protochlorophyllide a + reduced 2[4Fe-4S]-[ferredoxin] + 2 ATP + 2 H2O [RHEA:28202]
  Cofactors: [4Fe-4S] cluster
  Function: Component of the dark-operative protochlorophyllide reductase (DPOR) that uses Mg-ATP and reduced ferredoxin to reduce ring D of protochlorophyllide (Pchlide) to form chlorophyllide a (Chlide). This reaction is light-independent. The NB-protein (ChlN-ChlB) is the catalytic component of the complex.
  Evidence for the pathway: by sequence model
Member: Light-independent protochlorophyllide reductase iron-sulfur ATP-binding protein, gene chlL (P9515_06071), UniProt A2BVK5, EC 1.3.7.7
  chlorophyllide a + oxidized 2[4Fe-4S]-[ferredoxin] + 2 ADP + 2 phosphate = protochlorophyllide a + reduced 2[4Fe-4S]-[ferredoxin] + 2 ATP + 2 H2O [RHEA:28202]
  Cofactors: [4Fe-4S] cluster
  Evidence for the pathway: by sequence model
Member: Light-independent protochlorophyllide reductase subunit N, gene chlN (P9515_06091), UniProt A2BVK7, EC 1.3.7.7
  chlorophyllide a + oxidized 2[4Fe-4S]-[ferredoxin] + 2 ADP + 2 phosphate = protochlorophyllide a + reduced 2[4Fe-4S]-[ferredoxin] + 2 ATP + 2 H2O [RHEA:28202]
  Cofactors: [4Fe-4S] cluster
  Function: Component of the dark-operative protochlorophyllide reductase (DPOR) that uses Mg-ATP and reduced ferredoxin to reduce ring D of protochlorophyllide (Pchlide) to form chlorophyllide a (Chlide). This reaction is light-independent. The NB-protein (ChlN-ChlB) is the catalytic component of the complex.
  Evidence for the pathway: by sequence model

Pathway: chlorophyll biosynthesis (light-independent) (porphyrin-containing compound metabolism) in Prochlorococcus marinus (strain MIT 9515).
